Candidate Homo sapiens genes, from OCR of the figure and alias matching: GDF7, GDF1, TF, SMAD6, GDF2, MAPK9, BMP4, BMP5, MAPK12, BMP6, BMP7, BMP8B, SMAD1, MAPK11, SMAD9, SMAD4, SMAD7, GDF5, MAPK13, MAPK14, MAPK1, MAPK8, BMP15, GDF3, TGFB1, BMP3, BMP1, BMP2, BMP10, MAPK3, SMAD3, SMAD2, BMP8A, GDF6, MAPK10, TGFB2, SMAD5, TGFB3

Caption: Schematic overview of TGFβ signalling. Binding of a TGFβ/BMP ligand to specific cell surface receptors induces the formation of a heteromeric type II/type I receptor complex. This binding is further regulated by type III receptors/co-receptors. Upon ligand binding, constitutively active type II receptors activate type I receptors. This then leads to the phosphorylation of R-Smads (Smad 2/3 for the TGFβ subfamily; Smad1/5/8 for the BMP subfamily). R-Smads then form heterodimeric complexes with Smad 4 (Co-Smad) and translocate to the nucleus, where they regulate gene expression through interaction with transcription factors (TFs). I-Smads (Smad 6/7) inhibit receptor activation of R-Smads. Besides the canonical Smad signalling pathway, non-Smad pathways, such as the MAPK pathways have also been implicated in TGFβ signalling. Figure adapted from [].
Paper: The Good the Bad and the Ugly of Glycosaminoglycans in Tissue Engineering Applications. Bethanie I. Ayerst, et al. Pharmaceuticals (Basel). 2017 Jun;10(2):54. PMC5490411, Figure 3
Pathway figure: Schematic overview of TGFB signalling
